CCL8: innate immunity interactions
Curated in InnateDB. Organism: Homo sapiens.

BCL6 physically associates with CCL8 gene (physical association; BCL6 DNA, CCL8 DNA). chromatin immunoprecipitation assay, epithelial cell of lung, lung adenocarcinoma cell line, PMID 21801248
CCR5 physically associates with CCL8 (MCP-2) (physical association; CCL8 DNA). competition binding, epithelial cell, ovary, PMID 10477718
STAT6 physically associates with CCL8 gene (physical association; CCL8 DNA). chromatin immunoprecipitation assay, epithelial cell of lung, lung adenocarcinoma cell line, PMID 21801248